iEKO11_1354: Valine, Leucine, and Isoleucine Metabolism
Organism: Escherichia coli KO11FL
16 reactions and 15 genes.

1. Dihydroxy-acid dehydratase (2,3-dihydroxy-3-methylbutanoate), EC 4.2.1.9
   (R)-2,3-Dihydroxy-3-methylbutanoate -> 3-Methyl-2-oxobutanoate + H2O  (cytosol)
   Genes: EKO11_4585

2. 2-isopropylmalate synthase, EC 2.3.3.13
   3-Methyl-2-oxobutanoate + Acetyl-CoA + H2O -> 3-Carboxy-3-hydroxy-4-methylpentanoate + CoA + H+  (cytosol)
   Genes: EKO11_3839

3. 2-isopropylmalate hydratase, EC 4.2.1.33
   2-Isopropylmaleate + H2O <-> 3-Carboxy-3-hydroxy-4-methylpentanoate  (cytosol)
   Genes: EKO11_3842 and EKO11_3841

4. Valine transaminase, EC 2.6.1.42, 2.6.1.6
   2-Oxoglutarate + L-Valine <-> 3-Methyl-2-oxobutanoate + L-Glutamate  (cytosol)
   Genes: EKO11_4586

5. Valine-pyruvate aminotransferase, EC 2.6.1.66
   3-Methyl-2-oxobutanoate + L-Alanine <-> Pyruvate + L-Valine  (cytosol)
   Genes: EKO11_0154

6. 2-aceto-2-hydroxybutanoate synthase, EC 2.2.1.6
   2-Oxobutanoate + H+ + Pyruvate -> (S)-2-Aceto-2-hydroxybutanoate + CO2  (cytosol)
   Genes: (EKO11_0033 and EKO11_0032) or (EKO11_3837 and EKO11_3836)

7. Ketol-acid reductoisomerase (2-Acetolactate), EC 1.1.1.86
   (S)-2-Aceto-2-hydroxybutanoate + H+ + NADPH <-> (R)-2,3-Dihydroxy-3-methylpentanoate + NADP+  (cytosol)
   Genes: EKO11_4582

8. Dihydroxy-acid dehydratase (2,3-dihydroxy-3-methylpentanoate), EC 4.2.1.9
   (R)-2,3-Dihydroxy-3-methylpentanoate -> (S)-3-Methyl-2-oxopentanoate + H2O  (cytosol)
   Genes: EKO11_4585

9. Isoleucine transaminase, EC 2.6.1.42
   2-Oxoglutarate + L-Isoleucine <-> (S)-3-Methyl-2-oxopentanoate + L-Glutamate  (cytosol)
   Genes: EKO11_4586

10. Leucine transaminase (irreversible), EC 2.6.1.42, 2.6.1.6, 2.6.1.67
   4-Methyl-2-oxopentanoate + L-Glutamate -> 2-Oxoglutarate + L-Leucine  (cytosol)
   Genes: EKO11_4586 or EKO11_4267

11. Acetolactate synthase, EC 2.2.1.6
   H+ + 2 Pyruvate -> (S)-2-Acetolactate + CO2  (cytosol)
   Genes: (EKO11_0033 and EKO11_0032) or (EKO11_3837 and EKO11_3836)

12. Ketol-acid reductoisomerase (2,3-dihydroxy-3-methylbutanoate), EC 1.1.1.86, 1.1.1.383
   (R)-2,3-Dihydroxy-3-methylbutanoate + NADP+ <-> (S)-2-Acetolactate + H+ + NADPH  (cytosol)
   Genes: EKO11_4582

13. 3-isopropylmalate dehydrogenase, EC 1.1.1.85
   3-Carboxy-2-hydroxy-4-methylpentanoate + NAD+ -> 3-Carboxy-4-methyl-2-oxopentanoate + H+ + NADH  (cytosol)
   Genes: EKO11_3840

14. 2-Oxo-4-methyl-3-carboxypentanoate decarboxylation, EC 1.1.1.85
   3-Carboxy-4-methyl-2-oxopentanoate + H+ -> 4-Methyl-2-oxopentanoate + CO2  (cytosol)
   Genes: none (spontaneous)

15. 3-isopropylmalate dehydratase, EC 4.2.1.33
   3-Carboxy-2-hydroxy-4-methylpentanoate <-> 2-Isopropylmaleate + H2O  (cytosol)
   Genes: EKO11_3842 and EKO11_3841

16. L-threonine deaminase, EC 4.3.1.19
   L-Threonine -> 2-Oxobutanoate + Ammonium  (cytosol)
   Genes: EKO11_0600 or EKO11_4584